# P1b-P1b:O2b+*-*+O2c:C1b+O1c+O1c-C1b+O1c+O1c
KEGG reaction class RC02894 (atom-type changes at the reaction centre, the different atoms and the matched atoms)

## Substrate-product pairs
- CMP-2-aminoethylphosphonate / Diacylglyceryl-2-aminoethylphosphonate
- CMP-2-aminoethylphosphonate / Ceramide 2-aminoethylphosphonate
- CMP-N-trimethyl-2-aminoethylphosphonate / Diacylglyceryl-N-trimethyl-2-aminoethylphosphonate

## Reactions
- CMP-2-aminoethylphosphonate + 1,2-Diacyl-sn-glycerol <=> CMP + Diacylglyceryl-2-aminoethylphosphonate (R04920)
- CMP-2-aminoethylphosphonate + N-Acylsphingosine <=> Ceramide 2-aminoethylphosphonate + CMP (R04921)
- CMP-N-trimethyl-2-aminoethylphosphonate + 1,2-Diacyl-sn-glycerol <=> CMP + Diacylglyceryl-N-trimethyl-2-aminoethylphosphonate (R04922)

## Pathways
- Phosphonate and phosphinate metabolism (rn00440)
- Metabolic pathways (rn01100)

## Orthologs
- ethanolaminephosphotransferase [EC:2.7.8.1] (K00993)
- diacylglycerol cholinephosphotransferase [EC:2.7.8.2] (K00994)
- choline/ethanolamine phosphotransferase [EC:2.7.8.1 2.7.8.2] (K13644)
